A mathematical model

Component R
  values: R = 1 nanomolar, delta_R = 1.905 first order rate constant
  d(R)/dtime = f1 - delta_R * R
Component U
  values: U = 1 nanomolar, delta_U = 7.5 first order rate constant
  d(U)/dtime = f2 + d01 * B1 + d12 * B2 - (delta_U * U + alpha0 * P * U + alpha1 * B1 * U)
Component B1
  values: B1 = 1 nanomolar, delta_b1 = 7.5 first order rate constant
  d(B1)/dtime = alpha0 * P * U + d12 * B2 - (d01 * B1 + delta_b1 * B1 + alpha1 * B1 * U)
Component B2
  values: B2 = 1 nanomolar, delta_b2 = 50 first order rate constant
  d(B2)/dtime = alpha1 * B1 * U - (d12 * B2 + delta_b2 * B2)
Component P
  values: PE = 20.55 nanomolar, G = 35.6 first order rate constant, ti = 1 day, T = 9 day
  P = P0 + PE * q
  q = {0 if time < ti; 1 - exp((-G) * (time - ti)) if time < T + ti and time >= ti; otherwise exp(G * T - 1) * exp(G * (time - ti))}
Component f1
  values: a = 358000 flux, a0 = 23300 flux, b = 100 nanomolar, b0 = 263 nanomolar
  f1 = a0 * (1 - B2 / (b + B2)) + x * (1 - exp((-x) / a)) * B2 / (b0 + B2)
Component x
  values: x = 1 flux, P1 = 20 nanomolar, s = 371000 nanomolar day2, delta_x = 0.207 first order rate constant
  d(x)/dtime = s * (P - P0) / (P + P1) - delta_x * x
Component f2
  values: kappa = 240000 flux, kappa0 = 6550 nanomolar
  f2 = kappa * R / (kappa0 + R)
Component model_parameters
  values: alpha0 = 4.15 per nanomolar day, alpha1 = 3.02 per nanomolar day, d01 = 13 first order rate constant, d12 = 4720 first order rate constant, P0 = 0.25 nanomolar

This is Mathematical modelling of prolactin-receptor interaction and the corollary for prolactin receptor gene expression in skin (CellML model, repository biosimulations/biosimulations-physiome).

Publication: PMID 15757685

This CellML version of the model has been checked in COR and PCEnv and the model runs to replicate the results in the original published paper. The units have been checked and are consistent. This particular variant of the model simulates a continuous infusion of prolactin over a nine day period.
When prolactin was first discovered it was identified exclusively as being a lactogenic hormone. However, since its initial discovery a wide range of biological functions have been assigned to prolactin, including water and electrolyte regulation, growth and development, metamorphosis, cell proliferation and differentiation, behaviour and immunoregulation. While the principal site of prolactin synthesis and secretion is the anterior pituitary gland, it is also produced locally by other tissues, including the skin.
Prolactin binds to a transmembrane cell surface receptor which exists as multiple isoforms, generated from a single gene by alternative splicing. These receptors are expressed throughout the body in many different tissues, consistent with prolactin's diverse range of physiological roles. Prolactin binds sequentially two two receptors, via two binding sites of differing affinities, to produce a dimer complex. This then initiates an intracellular signal transduction pathway, usually via a kinase cascade. While ligand-mediated receptor down-regulation has been observed (negative feedback), in certain tissues prolactin is also able to up-regulate expression of its own receptor (positive feedback). Signalling mechanisms within the cell can regulate receptor expression at the transcriptional level, and feedback can also occur on a larger spatial scale via different endocrine mechanisms. In combination, these mechanisms of prolactin receptor regulation may be an important determinant of the nature of the responses of a target tissue to prolactin.
In the paper described here, Soboleva et al. present a mathematical model of the prolactin-prolactin receptor signalling pathway (see figure below). Model simulations demonstrate that while prolactin receptor expression is insensitive to subcutaneous injections of prolactin, it does however respond to a prolonged infusion of prolactin. Under these latter conditions there is an initial acute period of receptor down-regulation followed by a prolonged period of up-regulation.
The complete original paper reference is cited below:
Mathematical modelling of prolactin-receptor interaction and the corollary for prolactin receptor gene expression in skin, T.K. Soboleva, I. Vetharaniam, A.J. Nixon, R. Montenegro, A.J. Pearson and J. Sneyd, 2005, Journal of Theoretical Biology , 234, 289-298. (Full text and PDF versions of the article is available to journal subscribers on the Journal of Theoretical Biology website.) PubMed ID: 15757685